Glycerophosphocholine cholinephosphodiesterase ENPP6 (gene ENPP6, UniProt Q58D68, HMDBP13914); also called GPC-Cpde, Choline-specific glycerophosphodiester phosphodiesterase, Ectonucleotide pyrophosphatase/phosphodiesterase family member 6, E-NPP 6, NPP-6

Organism: Sus scrofa
EC: 3.1.4.-, 3.1.4.38
Specific function: Choline-specific glycerophosphodiesterase that hydrolyzes glycerophosphocholine (GPC) and lysophosphatidylcholine (LPC) and contributes to supplying choline to the cells. Has a preference for LPC with short (12:0 and 14:0) or polyunsaturated (18:2 and 20:4) fatty acids. In vitro, hydrolyzes only choline-containing lysophospholipids, such as sphingosylphosphorylcholine (SPC), platelet-activating factor (PAF) and lysoPAF, but not other lysophospholipids.
Domains: Phosphodiest (PF01663)

Associated metabolites
Lysophosphatidylcholine; sphingosylphosphorylcholine

Gene Ontology
Biological process: lipid metabolic process; choline metabolic process; lipid catabolic process
Cellular component: plasma membrane; anchored to membrane
Molecular function: glycerophosphocholine cholinephosphodiesterase activity; glycerophosphodiester phosphodiesterase activity; phosphoric diester hydrolase activity; metal ion binding

References
PMID 16305752, PMID 15679890, PMID 17145712